Pathway figure: The model of linc00462 regulation in PC
Paper: Linc00462 promotes pancreatic cancer invasiveness through the miR-665/TGFBR1-TGFBR2/SMAD2/3 pathway. Bin Zhou, et al. Cell Death Dis. 2018 Jun;9(6):706. PMC5999603, F8
Automatic matches of the figure's words to Homo sapiens gene names (unchecked): OSM, LINC00462, TGFBR2, TGFBR1, SMAD3, SMAD2
